Urea degradation in Corynebacterium efficiens (strain DSM 44549 / YS-314 / AJ 12310 / JCM 11189 / NBRC 100395)

Class: Nitrogen metabolism

Sub-pathway: CO(2) and NH(3) from urea (urease route)
Step 1 of 1: Urease subunit gamma, gene ureA (CE0993), UniProt Q8FQX4, EC 3.5.1.5
  urea + 2 H2O + H(+) = hydrogencarbonate + 2 NH4(+) [RHEA:20557]
  Location: Cytoplasm
  Evidence for the pathway: by sequence model
Step 1 of 1: Urease subunit beta, gene ureB (CE0994), UniProt Q8FQX3, EC 3.5.1.5
  urea + 2 H2O + H(+) = hydrogencarbonate + 2 NH4(+) [RHEA:20557]
  Location: Cytoplasm
  Evidence for the pathway: by sequence model
Step 1 of 1: Urease subunit alpha, gene ureC (CE0995), UniProt Q8FQX2, EC 3.5.1.5
  urea + 2 H2O + H(+) = hydrogencarbonate + 2 NH4(+) [RHEA:20557]
  Cofactors: Ni cation
  Location: Cytoplasm
  Evidence for the pathway: by sequence model
